L-methionine degradation II

Organism: Arabidopsis thaliana
Source: AraCyc 15.0

Identifier: PWY-701
Synonyms: methionine degradation 2
Pathway class: L-methionine Degradation
Evidence: experimental
References: PMID 17030798

Summary:
Methionine can be catabolized by three possible pathways. One of these pathways is a single reaction in which methionine is simultaneously deaminated and dethiomethylated to 2-oxobutanoate. Pseudomonas putida employs this pathway[PMID 3309561, 3657560, 6742420]. Very recently, the methionine gamma-lyase activity has been detected in Arabidopsis, the first report from plants[PMID 17030798].

Steps:
1. L-methionine => methanethiol + (2Z)-2-aminobut-2-enoate + H+ (RXN-14301)
   enzyme: AT1G64660.1, encoded by AT1G64660.1; evidence: computational
2. (2Z)-2-aminobut-2-enoate => 2-iminobutanoate (RXN-15121; spontaneous)
   part of the overall reaction H2O + 1-aminocyclopropane-1-carboxylate => ammonium + 2-oxobutanoate
   enzyme: 1-aminocyclopropane-1-carboxylate deaminase, encoded by AT1G48420.1; evidence: computational
3. H+ + 2-iminobutanoate + H2O => 2-oxobutanoate + ammonium (EC 3.5.99; RXN-15123; spontaneous)
   part of the overall reaction H2O + 1-aminocyclopropane-1-carboxylate => ammonium + 2-oxobutanoate
   enzyme: 1-aminocyclopropane-1-carboxylate deaminase, encoded by AT1G48420.1; evidence: computational

Genes (2): MGL, D-CDES
